Relations of Homo sapiens FABP4 in Comparative Toxicogenomics Database, through Pathway Commons
Gene-to-gene relations here were derived automatically, often by joining two papers through a shared chemical. They need not mean that one gene acts on the other.

FABP4 has its expression controlled by IL6 [PMID 18316168]; INS [PMID 20206132, 23086663, 24848799, 25932594, 26200599, 27003841 and 15 more]; MT1A [PMID 18316168]; NR1I2 [PMID 33901630]; PPARG [PMID 10425206, 15273253, 18665581, 19115207, 20101261, 31778932]; TF [PMID 33476690]; TGFB1 [PMID 20206132].
FABP4 has its state changed by AQP7 [PMID 11972053, 32406909]; AQP9 [PMID 11972053, 19341753, 32406909]; AS3MT [PMID 28537708, 32406909]; CTSL [PMID 23968587, 32406909]; GSTO1 [PMID 16930657, 32406909]; PNP [PMID 12928150, 19248796, 32406909]; SLCO1B1 [PMID 16479312, 32406909].
FABP4 is affected by 15-deoxy-delta(12,14)-prostaglandin J2 [PMID 9543393, 12021203, 16573735]; 17alpha-hydroxyprogesterone [PMID 29782964]; 17beta-estradiol [PMID 16643890, 25878060]; 17beta-hydroxy-5alpha-androstan-3-one [PMID 18801408]; 2,2',4,4',5,5'-hexachlorobiphenyl [PMID 22262711]; 2,2',4,4'-Tetrabromodiphenyl ether [PMID 24559133, 35575305]; 2,2'-Dihydroxy-4-methoxybenzophenone [PMID 32407875]; 2,3,7,8-tetrachlorodibenzodioxine [PMID 7537747, 15591033, 16054899, 20106945, 22262711, 22574217]; 2-palmitoylglycerol [PMID 37199045]; 3,3',4,4',5-pentachlorobiphenyl [PMID 22262711, 25304490]; 3,3',5-triiodo-L-thyronine [PMID 33476690]; 3-isobutyl-1-methyl-7H-xanthine [PMID 9564879, 20206132, 22645054, 23086663, 24848799, 26200599 and 17 more]; 4,4'-sulfonyldiphenol [PMID 27003841, 27685785, 28938450, 30352284, 30959087, 31778932 and 4 more]; Aloe emodin [PMID 22645054]; Arsenic [PMID 25304211]; Benzyl parahydroxybenzoate [PMID 22956630, 27659731]; Bismuth [PMID 34560244]; Bisphenol A diglycidyl ether [PMID 22763116]; Bisphenol B [PMID 34186270]; Butylparaben [PMID 22956630, 24155963, 27659731, 28527915]; DDE [PMID 26200599]; DDT [PMID 25014179]; GW 3965 [PMID 31437187]; GW 7647 [PMID 21324916, 31437187]; GW 9662 [PMID 17602619, 28437481, 29782964].
FABP4 is affected by Glucose [PMID 32407875]; Insulin [PMID 34575692]; L-ascorbic acid [PMID 25932594, 32473317]; Lactic Acid [PMID 30851411]; Melengestrol acetate [PMID 29782964]; Norgestrel [PMID 29782964]; Resveratrol [PMID 21852083, 24802182]; Rosiglitazone [PMID 9543393, 10799317, 10871190, 12021203, 12554792, 15273253 and 45 more]; Rosmarinic Acid [PMID 33476690]; Thiocarbohydrazide [PMID 29782964]; Vitamin D metabolite [PMID 33836827]; Y-27632 [PMID 35388712]; Zinc deficiency [PMID 18316168]; aflatoxin B1 [PMID 20106945]; all-trans-retinoic acid [PMID 16054129, 16573735]; arsenite(3-) [PMID 32406909]; avobenzone [PMID 31016361, 32407875]; berberine [PMID 26478571, 29408570]; bezafibrate [PMID 11473052, 12759900, 21324916]; bicalutamide [PMID 18801408]; bis(2-ethylhexyl) phthalate [PMID 34864131]; bisphenol A [PMID 15659569, 23704952, 24418828, 24586524, 25068083, 25111128 and 18 more]; bisphenol F [PMID 33865937, 34186270, 35736896]; cadmium atom [PMID 35301059, 36200916]; capsaicin [PMID 18533110].
FABP4 is affected by chloroacetaldehyde [PMID 25596134]; cinnamaldehyde [PMID 30806763]; cobalt dichloride [PMID 12032628]; copper(II) sulfate [PMID 12860252]; cordycepin [PMID 34575692]; corticosterone [PMID 29782964]; cortisol [PMID 33476690]; cyclosporin A [PMID 19770486, 20106945, 27989131]; cyproterone acetate [PMID 29782964]; deoxynivalenol [PMID 31863870, 35307453]; desferrioxamine B [PMID 12032628]; dexamethasone [PMID 19853017, 20206132, 22956630, 23086663, 24418828, 24848799 and 26 more]; dexamethasone phosphate [PMID 29782964]; dibutyl phthalate [PMID 30218697]; dibutylstannane [PMID 29787037]; diethyl sulfate [PMID 29782964]; dihydroresveratrol [PMID 21852083]; dioxygen [PMID 12032628]; equilin [PMID 29782964]; estrogen [PMID 25014179]; farnesol [PMID 30806763]; fenofibrate [PMID 11798191, 12759900, 25572481]; flame retardant [PMID 28934090]; fulvestrant [PMID 24418828, 27003841]; geraniol [PMID 30806763].
FABP4 is affected by glycerol 2-phosphate [PMID 25932594, 32473317]; hesperetin [PMID 25345581]; ibuprofen [PMID 17070997, 25596134]; indometacin [PMID 15273253, 23086663, 28628672, 34575692, 36868495]; iopamidol [PMID 29705293]; melatonin [PMID 20738756]; methylisothiazolinone [PMID 30806763]; mifepristone [PMID 24418828, 27003841, 29782964]; norethisterone [PMID 29782964]; ochratoxin A [PMID 20590410]; octocrylene [PMID 34864131]; oleic acid [PMID 26739624]; oxybenzone [PMID 32407875, 34864131]; paracetamol [PMID 21420995]; perfluorooctane-1-sulfonic acid [PMID 21705711, 22237054, 26548598, 36864359]; pesticide [PMID 28396702]; phenobarbital [PMID 19084549, 19482888]; phorbol 13-acetate 12-myristate [PMID 30218697]; pioglitazone [PMID 9543393, 12927809, 15273253, 16573735, 17290005, 19048458 and 1 more]; prednisone [PMID 29782964]; prochloraz [PMID 30879083]; rigosertib [PMID 22351695]; rofecoxib [PMID 17070997]; silicon dioxide [PMID 23806026]; sodium arsenite [PMID 20371982, 21512104, 22700541, 28595984, 34032870, 37956786].
FABP4 is affected by sodium dodecyl sulfate [PMID 30806763]; spironolactone [PMID 29782964]; succimer [PMID 26378955]; sulindac sulfide [PMID 17602619, 18665581]; tolylfluanid [PMID 29782964]; triadimefon [PMID 26705709]; triamcinolone [PMID 29782964]; tributylstannane [PMID 15993011, 21622945, 23322813, 23428407, 24155963, 24513447 and 6 more]; trichostatin A [PMID 26705709]; triclosan [PMID 22726953]; triflumizole [PMID 23086663]; triphenyl phosphate [PMID 28437481, 28934090]; troglitazone [PMID 9709955, 10097144, 10871190, 11089532, 11162573, 12759900 and 9 more]; ursodeoxycholic acid [PMID 24312631]; valproic acid [PMID 23179753, 24489787, 29154799, 29501571, 33901630]; valsartan [PMID 22768174]; zidovudine [PMID 20032539].
FABP4 is in a complex with G3BP1.